Reaction: H+ + NADPH + L-Lyxose <-> NADP+ + L-Arabitol (SABIO-RK)

Candida intermedia: aldehyde reductase (EC 1.1.1.21). Source: Multiple forms of xylose reductase in Candida intermedia: comparison of their functional properties using quantitative structure-activity relationships, steady-state kinetic analysis, and pH studies (PMID 14690376).
  NADPH + L-Lyxose => NADP+ + L-Arabitol; rate law Michaelis-Menten; pH 7, 25 °C; concentration(NADPH) 0.00022 M, kcat 18.4 s^-1, kcat/Km(L-Lyxose) 1.57e+05 M^-1 s^-1, Km(L-Lyxose) 0.000117 M
Cryptococcus flavus: aldehyde reductase (EC 1.1.1.21).
  L-Lyxose + H+ + NADPH => NADP+ + L-Arabitol; rate law Michaelis-Menten; recombinant; pH 7, 25 °C; kcat/Km(L-Lyxose) 4.2e+05 M^-1 s^-1, kcat 11.3 s^-1, concentration(NADPH) 0.00022 M, Km(L-Lyxose) 2.7e-05 M